Reaction: Holyrine A + dTDP + 3 H(+) = K-252c + dTDP-L-ristosamine
Mass and charge balanced.

The same reaction in each source database:
- KEGG: K-252c + dTDP-L-ristosamine <=> Holyrine A + dTDP
- MetaCyc: K-252c + dTDP-L-ristosamine => H+ + holyrine A + dTDP
- ModelSEED: dTDP-L-ristosamine + K-252c = dTDP + holyrine A

Names: RXN-10931.c
EC numbers: 2.4.-.-; 2.4.1
Source identifiers: KEGG R11122, MetaCyc RXN-10931, ModelSEED rxn21228
MetaNetX MNXR114422
